Other proteins

Organism: Bacillus subtilis 168
Source: SubtiWiki functional category

Genes and their functions:
- adaA (BSU_01810): adaptive response to alkylative DNA damage
   product: trigger enzyme
   reaction: methylphosphotriester deoxyribonucleoside in DNA + L-cysteinyl-[protein] => deoxyribonucleotide in DNA + H+ + S-methyl-L-cysteinyl-[protein] (according to UniProt)
- adaB (BSU_01820): adaptive response to alkylative DNA damage
   product: O6-methylguanine-DNA methyltransferase
   EC: 2.1.1.63
   reaction: 6-O-methyl-2'-deoxyguanosine in DNA + L-cysteinyl-[protein] => 2'-deoxyguanosine in DNA + S-methyl-L-cysteinyl-[protein] (according to UniProt); 4-O-methyl-thymidine in DNA + L-cysteinyl-[protein] => thymidine in DNA + S-methyl-L-cysteinyl-[protein] (according to UniProt)
- addA (BSU_10630): DNA repair/ recombination
   product: ATP-dependent deoxyribonuclease (subunit A))
   reaction: the enzyme is functional as a heterodimer of the addA and addB subunits, that it is a rapid and processive DNA helicase, and that it catalyses DNA unwinding using one single-stranded DNA motor of 3'5' polarity located in the addA subunit [PMID 21071401]; the addB subunit contains a second putative ATP-binding pocket, but this does not contribute to the observed helicase activity and may instead be involved in the recognition of recombination hotspot sequences [PMID 21071401]; ATP + H2O => ADP + H+ + phosphate (according to UniProt)
- addB (BSU_10620): DNA repair/ recombination
   product: ATP-dependent deoxyribonuclease (subunit B))
   reaction: the enzyme is functional as a heterodimer of the addA and addB subunits, that it is a rapid and processive DNA helicase, and that it catalyses DNA unwinding using one single-stranded DNA motor of 3'5' polarity located in the addA subunit [PMID 21071401]; the addB subunit contains a second putative ATP-binding pocket, but this does not contribute to the observed helicase activity and may instead be involved in the recognition of recombination hotspot sequences [PMID 21071401]; ATP + H2O => ADP + H+ + phosphate (according to UniProt)
   cofactors: Fe-S cluster [PMID 29292548]
- alkA (BSU_01800): adaptive response to alkylative DNA damage
   product: DNA-3-methyladenine glycosylase
   EC: 3.2.2.21
   reaction: Hydrolysis of alkylated DNA, releasing 3-methyladenine, 3-methylguanine, 7-methylguanine and 7-methyladenine (according to UniProt)
- bstG (BSU_05630): response to DNA damage
   product: bacillithiol S-transferase, nuclease inhibitor
- dinG (BSU_22400): mitigation of replication stress
   product: ATP-dependent DNA helicase and DNase
   reaction: binds to abasic and RNA base DNA lesions [PMID 37250769]; ATPase activity [PMID 41096947]; degrades ssDNA in 3'⟶5'direction [PMID 41096947]; removes genomic R-loops [PMID 41096947]
   localization: Cytoplasm (Homogeneous) [PMID 16479537]
- dprA (BSU_16110): DNA repair/ recombination
   product: recombination mediator protein
   reaction: binds ssDNA, promotes displacement of ssbA and ssbB from ssDNA [PMID 23779106]; provides recA access to ssDNA during chromosomal transformation (together with recO) [PMID 22373918]; recA-ATP in concert with dprA and ssbA catalyzes DNA strand exchange, with ssbB as an accessory factor [PMID 25138221]; the ssbA-dprA mediator loads recA onto any fragmented linear SPP1 ssDNA [PMID 31876108]; anneals ssbA- or ssbB-coated complementary strands of transfecting SPP1 phage DNA, yielding tailed SPP1 duplex intermediates [PMID 31876108]; dprA, recO or viral single strand annealing G35P protein, may catalyze the annealing of complete linear phage genomes with redundant regions at the ends of the molecule, alone or with the help of an exonuclease, to produce a circular unit-length duplex viral genome ready to initiate replication [PMID 31876108]
   localization: transiently localizes to the cell pole, and co-localizes with the DNA uptake machinery [PMID 17630974]
- ebfC (BSU_00200): control of chromosome folding
   product: nucleoid-associated protein
   reaction: binds ssDNA [PMID 41118573]
   localization: nucleoid (according to UniProt)
- fenA (BSU_22010): removal of RNA from Okazaki fragments
   product: 5′-3′ flap endonuclease
   reaction: removal of RNA from Okazaki fragments [PMID 37146086, 30670546]; magnesium-dependent exonuclease, shows highest binding affinity to 5′ overhangs in dsDNA [PMID 31251806]
   cofactors: Mg2+ [PMID 31251806]
   localization: recruited to replication forks after induction of DNA damage [PMID 31251806]; recruited to the replication forks [PMID 39195267]
- fin (BSU_00540): control of sporulation
   product: feedback inhibitor of sigF activity
   reaction: binding of Fin to the ß' subunit of RNA polymerase prevents binding of sigF, and thus sigF-dependent transcription [PMID 28598017]
   localization: localizes diffusely within the forespore compartment of sporangia at both early and late stages of sporulation, cytosolic protein [PMID 21037003]
- greA (BSU_27320): transcription elongation
   product: transcription elongation factor
   reaction: resolves stalled RNA polymerase at promoter or promoter-proximal regions; required for repair of DNA lesions during growth [PMID 32041798]; promotes error-prone DNA repair during stress to promote genetic diversity [PMID 32041798]
   localization: uniformly distributed throughout the nucleoid [PMID 16707701, 21515770]
- hlpB (BSU_10660): rescuing of addA-addB-mediated recombination intermediates
   product: HNH nuclease-like protein
   localization: evenly distributed throughout the cytosol in growing cells [PMID 22984257]; forms a single focus on the nucleoid upon induction of DNA damage [PMID 22984257]
- lexA (BSU_17850): regulation of DNA damage repair
   product: transcriptional repressor of the SOS regulon
   reaction: Represses uvrB, bstG, tagC, recA genes and itself by binding to the 14 bp palindromic sequence 5'-CGAACNNNNGTTCG-3'. In the presence of single-stranded DNA, recA interacts with lexA causing an autocatalytic cleavage which disrupts the DNA-binding part of lexA, leading to derepression of the SOS regulon and eventually DNA repair (according to UniProt); Hydrolysis of Ala-|-Gly bond in repressor LexA (according to UniProt)
- lrpC (BSU_04250): DNA repair/ recombination
   product: DNA-binding and -bending protein
- mfd (BSU_00550): promotes strand-specific DNA repair by displacing
   product: transcription-repair coupling factor
   EC: 3.6.4.-
   reaction: promotes strand-specific DNA repair by displacing RNA polymerase stalled at a nucleotide lesion and directing the (A)BC excinuclease to RNA damage site; is required for roadblock transcription repression by transcription factors with binding sites downstream of the promoter (as for ccpA [PMID 9535092] and codY [PMID 21699902]); required for the processing of genetic damage during sporulation [PMID 24118570]; required for repair of DNA lesions during growth [PMID 32041798]; promotes error-prone DNA repair during stress to promote genetic diversity [PMID 32041798]; couples transcription to nucleotide excision repair (NER) to eliminate DNA distorting lesions during sporulation [PMID 33510358]
   localization: cytoplasm (according to UniProt)
- mrfA (BSU_22220): repair of mitomycin C-induced DNA lesions
   product: 3′-to-5′ DNA helicase
   reaction: 3′-to-5′ DNA helicase [PMID 33300032]
   cofactors: Zn2+ [PMID 33300032]
- mrfB (BSU_22210): mitomycin C-specific DNA damage repair
   product: metal-dependent DNA exonuclease
   reaction: repair of mitomycin C-induced DNA adducts [PMID 38661211]
   cofactors: Mg2+ [PMID 30379365]
- mutT (BSU_04330): DNA repair, protection against oxidative stress
   product: antimutator protein
   reaction: 8-oxo-dGTP + H2O => 8-oxo-dGMP + diphosphate + H+ (according to UniProt)
   cofactors: Mn2+ [PMID 31740579]
- ogt (BSU_13540): DNA repair
   product: O6-methylguanine DNA alkyltransferase
   EC: 2.1.1.63
   reaction: 6-O-methyl-2'-deoxyguanosine in DNA + L-cysteinyl-[protein] => 2'-deoxyguanosine in DNA + S-methyl-L-cysteinyl-[protein] (according to UniProt); 4-O-methyl-thymidine in DNA + L-cysteinyl-[protein] => thymidine in DNA + S-methyl-L-cysteinyl-[protein] (according to UniProt)
- pcrA (BSU_06610): coupling of DNA replication, transcription, recombination and segregation
   product: ATP-dependent DNA helicase
   reaction: coupling of DNA replication, transcription, recombination and segregation [PMID 32793628]; PcrA anchors itself to the template duplex using the 2B subdomain and reels in the lagging strand, extruding a single-stranded loop [PMID 20723756]; dismantles recA filaments [PMID 20723756]; ATP + H2O => ADP + H+ + phosphate (according to UniProt); preferentially unwinds ssDNA in the 3′→ 5′ direction [PMID 33920686]; unwinds DNA-RNA hybrids [PMID 33920686]
   effectors: unwinding of the double-stranded ICEBs1 DNA is stimulated by HelP [PMID 23326247]; helicase activity is stimulated by interaction with RNA polymerase [PMID 24147116]
   essential: yes
- pnpA (BSU_16690): DNA repair, competence development, RNA degradation
   product: polynucleotide phosphorylase (PNPase)
   EC: 2.7.7.8
   reaction: 3'-5' exoribonuclease, RNase; PNPase degrades the trp mRNA from RNA-TRAP complex; degradation of the slrA mRNA from the 3' end, through the rho-dependent terminator [PMID 26857544]; involved in double-strand break (DSB) repair via homologous recombination (HR) or non-homologous end-joining (NHEJ) [PMID 21859751]; degrades ssDNA (3' - 5') (stimulated by recA, inhibited by ssbA) [PMID 21859751]; can polymerize ssDNA at a free 3' OH end, stimulated by recN [PMID 21859751]; phosphate + RNA(n+1) => ribonucleoside 5'-diphosphate + RNA(n) (according to UniProt)
   localization: cytoplasm (homogeneous) [PMID 27708634]
- polA (BSU_29090): DNA replication
   product: DNA polymerase I
   EC: 2.7.7.7
   reaction: has DNA polymerase and 5'-3' exonuclease activity, but no 3'-5' exonuclease activity [PMID 16045613]; maturation of Okazaki fragments (together with RNase HIII) [PMID 30670546]; 2'-deoxyribonucleoside 5'-triphosphate + DNA(n) => diphosphate + DNA(n+1) (according to UniProt)
   localization: recruited to replication forks after induction of DNA damage [PMID 31251806]; recruited to the replication forks [PMID 39195267]
- polX (BSU_28590): DNA repair
   product: DNA polymerase X
   EC: 2.7.7.7
   reaction: template-dependent DNA polymerase, fills single nucleotide gaps [PMID 18938175]; has intrinsic 3'-5' exonuclease activity for resecting unannealed 3'-termini in gapped DNA substrates [PMID 18776221]; has intrinsic apurinic/apyrimidinic (AP) endonuclease activity [PMID 20974932]; 2'-deoxyribonucleoside 5'-triphosphate + DNA(n) => diphosphate + DNA(n+1) (according to UniProt)
- polY1 (BSU_23870): generation of mutations in stationary phase
   product: translesion synthesis (TLS-) DNA polymerase Y1
   EC: 2.7.7.7
   reaction: 2'-deoxyribonucleoside 5'-triphosphate + DNA(n) => diphosphate + DNA(n+1) (according to UniProt); required for Cr(VI)-induced mutagenesis [PMID 30745368]
   localization: cytoplasm, moderately enriched near sites of replication during normal growth [PMID 39051562]
- polY2 (BSU_23710): UV-targeted mutagenesis
   product: translesion synthesis (TLS-) DNA polymerase Y2
   reaction: 2'-deoxyribonucleoside 5'-triphosphate + DNA(n) => diphosphate + DNA(n+1) (according to UniProt); required for Cr(VI)-induced mutagenesis [PMID 30745368]
- radA (BSU_00870): homologous recombination, control of c-di-AMP formation, co-ordination of responses to replicative stress and genetic recombination
   product: branch migration transferase, 6-O-methylguanine-DNA methyltransferase
   reaction: reduces the activity of disA [PMID 23760274]; binds ssDNA and Holliday junctions (preferentially over dsDNA) [PMID 30877841]; promotes recA-mediated DNA strand exchange [PMID 30877841]; ATPase and 5' => 3' DNA helicase activity [PMID 30877841]; unwinds forked DNA in the 5′→3′ direction [PMID 31350886]
   localization: cytoplasm (according to UniProt)
- radC (BSU_28040): DNA repair
   product: probable DNA repair protein
   modification: phosphorylated on Arg-59 [PMID 22517742]
   localization: cytoplasm (Homogeneous) [PMID 16479537]
- rarA (BSU_27530): control of the access of the replication machinery to a collapsed replication fork
   product: recA accessory protein, DNA-dependent ATPase
   reaction: inhibits priA-dependent initiation of DNA replication [PMID 29947798]; contributes to error-prone DNA repair, links re-initiation of DNA replication with repair-by-recombination by controlling the access of the replication machinery to a collapsed replication fork [PMID 30954900]; contributes to the assembly of RecA nucleoprotein filaments onto single-stranded DNA [PMID 32117122]
   effectors: ATPase is stimulated by ssDNAdsDNA junctions or dsDNA ends [PMID 29947798]; ssDNA-dependent ATPase is stimulated by ssbA bound to ssDNA [PMID 29947798]
- recA (BSU_16940): DNA repair/ recombination
   product: multifunctional protein involved in homologous recombination and DNA repair (lexA-autocleavage)
   reaction: RecA stimulates ssDNA phosphorylase activity of pnpA [PMID 21859751]; RecA-ATP in concert with dprA and ssbA catalyzes DNA strand exchange, with ssbB as an accessory factor [PMID 25138221]; RecA-dATP catalyzes strand exchange even in the absence of the accessory factors [PMID 25138221]; protects sporulating cells from DNA damage [PMID 26930481]; contributes to transfection with naked phage DNA [PMID 31876108]; recA polymerized on tailed SPP1 duplex intermediates invades a homologous region in another incomplete molecule, and in concert with recD2 helicase, reconstitutes a complete linear phage genome with redundant regions at the ends of the molecule [PMID 31876108]
   effectors: recO and dprA provide recA access to ssDNA during chromosomal transformation [PMID 22373918]; interaction with disA inhibits recA filament growth and recA-mediated DNA strand exchange [PMID 30916351]
   modification: phosphorylated on Arg-58 [PMID 22517742]; phosphorylated on Ser-2 [PMID 20509597] by yabT [PMID 23634894]
   localization: colocalizes to the replisome in response to endogenous and exogenous DNA damage and in response to damage-independent fork arrest (formation of DNA repair centers), repair center formation depends on recO and recR, and is facilitated by recF and ssbA [PMID 24891441]; Nucleoid (Mid-cell) [PMID 16479537]; localizes to one cell pole [PMID 21278288]; co-localizes with the DNA uptake machinery [PMID 17630974]; forms a transient, mobile focus associated with the chromosome during spore development [PMID 23634894]
- recD2 (BSU_27480): replication fork progression, control of recA activity
   product: 5'-3' DNA helicase
   EC: 3.6.4.12
   reaction: ATP + H2O => ADP + H+ + phosphate, the activity is ssDNA-dependent [PMID 40479711]; binds to unstructured ssDNA regions larger than 20 nucleotides [PMID 40479711]; translocates with high processivity on unstructured ssDNA [PMID 40479711]; recA polymerized on tailed SPP1 duplex intermediates invades a homologous region in another incomplete molecule, and in concert with recD2 helicase, reconstitutes a complete linear phage genome with redundant regions at the ends of the molecule [PMID 31876108]
- recF (BSU_00040): DNA repair/ recombination
   product: promoter of recA DNA repair center assembly
   reaction: increases the efficiency of recA DNA repair center assembly [PMID 24891441]
   localization: cytoplasm (according to Swiss-Prot)
- recG (BSU_15870): DNA repair and chromosomal segregation
   product: ATP-dependent DNA helicase, branch migration translocase
   reaction: binds and unwinds Holliday junction DNA [PMID 24770420]; ATP + H2O => ADP + H+ + phosphate (according to UniProt)
   effectors: recG-mediated fork reversal and fork restoration are limited by disA [PMID 34073022]
   localization: associated with the replisome [PMID 17853894]
- recJ (BSU_27620): replication fork maintenance
   product: single-strand DNA-specific exonuclease
   cofactors: Mn2+ [PMID 27058167]
   localization: associated with the replisome [PMID 21170359]; bound to replication forks, but also assembles at many sites on the nucleoid upon DNA damage induction [PMID 30401797]
- recN (BSU_24240): DNA repair and genetic recombination
   product: DNA integrity scanning protein
   reaction: RecN stimulates polymerizing activity of pnpA [PMID 21859751]
   localization: nucleoid (multiple) [PMID 16479537]; evenly distributed in growing cells [PMID 21859751]; upon DNA damage, recN forms a single focus per nucleoid [PMID 21859751], recruitment is affected by the presence of fumarase and depends on recA and addA-addB-mediated end resection [PMID 34339298, 29140245]
- recO (BSU_25280): DNA repair/ recombination
   product: mediator of recA binding to ssDNA
   reaction: provides recA access to ssDNA during chromosomal transformation (together with dprA) [PMID 22373918]; catalyzes annealing of ssbA or ssbA/ssbB coated ssDNAs to allow the formation of DNA duplexes with tails during plasmid transformation [PMID 22373918]; required for the formation of recA DNA repair centers (together with recR) [PMID 24891441]; anneals ssbA- or ssbB-coated complementary strands of transfecting SPP1 phage DNA, yielding tailed SPP1 duplex intermediates [PMID 31876108]; dprA, recO or viral single strand annealing G35P protein, may catalyze the annealing of complete linear phage genomes with redundant regions at the ends of the molecule, alone or with the help of an exonuclease, to produce a circular unit-length duplex viral genome ready to initiate replication [PMID 31876108]
   localization: cytoplasm (according to Swiss-Prot); localizes to the DNA entry pole during transformation [PMID 22373918]
- recQ (BSU_19220): replication fork maintenance
   product: ATP-dependent DNA helicase
   reaction: unwinds covalently closed ds DNA (in complex with SSB) [PMID 10360177]; RecQ controls Topo III (de)catenation activity [PMID 11497238, 10360177]; ATP + H2O => ADP + H+ + phosphate (according to UniProt)
   localization: associated with the replisome [PMID 17853894]
- recR (BSU_00210): DNA repair/ recombination
   product: formation of recA DNA repair centers
   reaction: required for the formation of recA DNA repair centers (together with recO) [PMID 24891441]
   localization: cytoplasm (homogeneous) [PMID 16479537]
- recS (BSU_23020): replication reactivation pathway
   product: ATP-dependent DNA helicase
   reaction: ATP + H2O => ADP + H+ + phosphate (according to UniProt)
   localization: cytoplasm (according to UniProt)
- recX (BSU_08520): DNA repair/ recombination
   product: recombination protein
   reaction: modulates the "length or packing" of a recA filament, thereby recX facilitates the initiation of recombination and increases recombination across species [PMID 23284295]; inhibits recA-catalyzed ATP hydrolysis [PMID 28911099]; inhibits stable recA nucleation and polymerization on ssDNA [PMID 28911099]; induces recA nucleoprotein filament depolymerization [PMID 28911099]; promotes a net recA disassembly from viral ssDNAs not homologous to the host genome [PMID 31876108]
   localization: forms foci on the nucleoid upon DNA damage [PMID 23284295]; forms foci at the cells poles and/ or the nucleoid upon induction of genetic competence [PMID 23284295]
- sbcC (BSU_10650): DNA inter-strand cross-link repair
   product: DNA exonuclease
   localization: Nucleoid (Mid-cell) [PMID 16479537]
- sbcD (BSU_10640): unknown
   product: exonuclease SbcD homolog
   localization: Cytoplasm (Homogeneous) [PMID 16479537]
- sbcE (BSU_09920): DNA double-strand break repair and competence
   product: SMC-like protein
   localization: Membrane-proximal (Spotty) [PMID 16479537]
- splA (BSU_13920): regulation of the splA-splB operon
   product: transcriptional regulator
- splB (BSU_13930): protection of spore DNA against photodamage
   product: spore photoproduct lyase
   reaction: repairs a special thymine dimer (5-thyminyl-5,6-dihydrothymine), which is commonly called spore photoproduct at the early germination phase; (5R)-5,6-dihydro-5-(thymidin-7-yl)thymidine in DNA => thymidine dimer in DNA (according to UniProt)
   cofactors: Fe-S cluster [PMID 29292548]; uses the [4Fe-4S] cluster to reduce SAM
- ssbA (BSU_40900): DNA replication, DNA repair/ recombination
   product: single-strand DNA-binding protein
   reaction: SsbA inhibits ssDNA phosphorylase activity of pnpA [PMID 21859751]; SsbA co-assembles onto ssbB-coated ssDNA [PMID 22373918]; important for recA DNA repair center assembly by recruiting recO and recR to the replisome [PMID 24891441]; recA-ATP in concert with dprA and ssbA catalyzes DNA strand exchange, with ssbB as an accessory factor [PMID 25138221]; inhibits stable recA nucleation and polymerization on ssDNA [PMID 28911099]; the ssbA-dprA mediator loads recA onto any fragmented linear SPP1 ssDNA[PMID 31876108]
   effectors: Phosphorylation of Ssb increases binding to single-stranded DNA in vitro almost 200-fold [PMID 16549871]
   modification: phosphorylated on Arg-76 [PMID 22517742]; phosphorylated on Tyr-82 by ptkA, dephosphorylated by ptpZ [PMID 16549871]
   localization: forms foci [PMID 21958350]; Nucleoid (Mid-cell) [PMID 16479537]
   essential: yes
- ssbB (BSU_36310): required for efficient genetic transformation
   product: single-strand DNA-binding protein
   reaction: binds and protects internalized foreign ssDNA [PMID 22373918]; RecA-ATP in concert with dprA and ssbA catalyzes DNA strand exchange, with ssbB as an accessory factor [PMID 25138221]
   effectors: phosphorylation strongly increases DNA-binding activity [PMID 16549871]
   modification: phosphorylated on Arg-55 [PMID 22517742]; phosphorylated on Tyr by ptkA, dephosphorylated by ptpZ [PMID 16549871]
   localization: localizes to cell poles in competent cells [PMID 16009133]; localizes to the DNA entry pole during transformation [PMID 22373918]; transiently localizes to the cell pole, and co-localizes with the DNA uptake machinery [PMID 17630974]
- ung (BSU_37970): DNA repair
   product: uracil-DNA glycosylase
   reaction: removes uracil preferentially from single-stranded DNA over double-stranded DNA, exhibiting higher preference for U:G than U:A mismatches [PMID 21542855]
   localization: cytoplasm (according to Swiss-Prot)
- uvrA (BSU_35160): DNA repair after UV damage
   product: excinuclease ABC (subunit A)
   localization: cytoplasm (according to Swiss-Prot)
- uvrB (BSU_35170): DNA repair after UV damage
   product: excinuclease ABC (subunit B)
   localization: cytoplasm (according to Swiss-Prot)
- uvrC (BSU_28490): DNA repair after UV damage
   product: excinuclease ABC (subunit C)
- uvrX (BSU_21500): DNA repair after UV damage
   product: UV-damage repair protein
- yolD (BSU_21510): unknown
- yqaJ (BSU_26290): unknown
- yqaK (BSU_26280): unknown
   product: recombination protein
- yqjX (BSU_23700): unknown
- ywjD (BSU_37200): protection of developing and dormant spores against UV DNA damage
   product: UV-damage-endonuclease

Parent categories: Information processing > Genetics > DNA repair/ recombination
